Candidate Mus musculus genes, from OCR of the figure and alias matching: ac, Siah2, Hif1a

Caption: A) mAKAP assembles a cAMP-responsive complex of signaling enzymes at the perinuclear membrane in the heart. PKA, PDE4D3 Epac1 and ERK5 are brought together with other associated enzymes to control different aspects of cardiomyocyte physiology. B) When intracellular cAMP levels are elevated the mAKAP-associated PKA phosphorylates the PDE4D3 in the complex at two sites, leading to increased metabolism of cAMP by the phosphodiesterase. Likewise, cAMP activation of Epac1 in the complex activates Rap1 to inhibit ERK5 signaling. C) As cAMP levels fall, the Epac1-mediated inhibition of ERK signaling is lost and mitogenic signaling favors cell growth. D) mAKAP assembles an oxygen sensitive signaling pathway that includes the ubiquitin E3 ligase Siah2, prolyl hydroxylase, von Hippel-Lindau protein and the transcription factor HIF-1α. Under normoxic conditions, HIF-1α is continually degraded however, when oxygen levels fall, the mAKAP associated PHD is degraded and HIF-1α accumulates and translocates into the nucleus.
Paper: Organizing signal transduction through A-kinase Anchoring Proteins (AKAPs). Jeremy S. Logue, et al. FEBS J. 2010 Nov;277(21):4370-4375. PMC3014294, F1
Pathway figure: Organizing signal transduction through A-kinase Anchoring Proteins (AKAPs)
